Subunit: SHMT2
Organism: Homo sapiens

Complexes listed under this subunit:
SHMT2 x2, BRCC3 x2, ABRAXAS2 x2, BABAM2 x2 [PDB; PDB:6r8f]
ABRAXAS2-SHMT2 complex: SHMT2, ABRAXAS2 [CORUM; PMID 24075985]
Glycine_bySHMT2_and_SLC6A5: SHMT2, SLC6A5 [CellChatDB, CellPhoneDB]
Glycine_bySHMT2_and_SLC6A9: SHMT2, SLC6A9 [CellChatDB, CellPhoneDB]
SHMT2 x2 [PDB; PDB:4pvf, PDB:5v7i, PDB:5x3v, PDB:8fjt, PDB:8gkw, PDB:8gks, PDB:6qvl, PDB:8fju]
BRISC-SHMT2 complex: SHMT2 x2, BRCC3 x2, ABRAXAS2 x2, BABAM1 x2, BABAM2 x2 [ComplexPortal, PDB; PMID 31253574, 14755292, 31142841, 26344097; PDB:6h3c, PDB:6R8F, PDB:6H3C]